NPR2 (Homo sapiens): relations recorded in Comparative Toxicogenomics Database
Gene-to-gene relations here were derived automatically, often by joining two papers through a shared chemical. They need not mean that one gene acts on the other.

NPR2 has its expression controlled by ESR1 [PMID 19059307]; ESR2 [PMID 19059307, 20404318]; INS [PMID 28628672]; NOG [PMID 27188386]; PPARA [PMID 19710929]; TGFB1 [PMID 30165855].
NPR2 has its state changed by ABCB1 [PMID 25728017, 28903495]; ALAD [PMID 16341691, 19515364, 20510440, 28903495, 30025905, 30081045]; ALDH2 [PMID 28212632, 28903495]; BACH1 [PMID 28903495, 36096218]; GCLM [PMID 25728017, 28903495]; GSTT1 [PMID 25728017, 28903495]; HECTD4 [PMID 28212632, 28903495]; MT2A [PMID 22005883, 28903495]; MYL2 [PMID 28212632, 28903495]; SLC11A2 [PMID 25483413, 28903495]; SLC4A7 [PMID 17687451, 28903495]; STIM1 [PMID 24953315, 28903495]; TRPC1 [PMID 24953315, 28903495]; VDR [PMID 19515364, 20692022, 23433214, 28903495].
NPR2 is affected by 17beta-estradiol [PMID 14699072, 20404318, 30165855]; 3-isobutyl-1-methyl-7H-xanthine [PMID 28628672]; 4,4'-sulfonyldiphenol [PMID 31601247]; Aflatoxin B2 alpha [PMID 30157460]; Lactic Acid [PMID 30851411]; acrolein [PMID 32845096]; aflatoxin B1 [PMID 27153756, 30157460]; aristolochic acid A [PMID 33212167]; bisphenol A [PMID 32145629, 36232920]; bisphenol F [PMID 28628672]; butanal [PMID 26079696]; carbamazepine [PMID 25979313]; cyclosporin A [PMID 27989131]; dexamethasone [PMID 28628672]; diazinon [PMID 22964155]; dorsomorphin [PMID 27188386]; doxorubicin [PMID 29803840]; indometacin [PMID 28628672]; lead(0) [PMID 28903495]; leflunomide [PMID 28988120]; methylisothiazolinone [PMID 31629900]; nickel atom [PMID 24084258, 24768652]; nickel sulfate [PMID 22714537]; ozone [PMID 32845096]; pirinixic acid [PMID 19710929].
NPR2 is affected by raloxifene hydrochloride [PMID 14699072, 19059307]; rofecoxib [PMID 17070997]; sulforaphane [PMID 31838189]; sunitinib [PMID 31533062]; tamoxifen [PMID 14699072, 19059307]; temozolomide [PMID 31758290]; trichostatin A [PMID 24935251]; urethane [PMID 28818685]; valproic acid [PMID 17963808, 23179753, 24383497, 25979313, 26272509, 27188386 and 2 more].